iSynCJ816: Cysteine Metabolism
Organism: Synechocystis sp. PCC 6803
7 reactions and 10 genes.
The model file names no subsystems; reactions are grouped by the subsystem or pathway that their identifiers have in BiGG, VMH, KEGG or MetaCyc, so a group may be only a fragment of its pathway.

1. Alanyl aminopeptidase (cys-gly), EC 3.4.11.2, 3.4.13.18, 3.4.11.23, 3.4.11.1, 3.4.13.-
   Cys Gly C5H10N2O3S + H2O -> L-Cysteine + Glycine  (cytosol)
   Genes: SGL_RS17040 and SGL_RS09430 and map [SGL_RS14865] and map [SGL_RS16015] and map [SGL_RS14930]

2. Cysteine transaminase, EC 2.6.1.3, 2.6.1.1
   2-Oxoglutarate + L-Cysteine <-> L-Glutamate + Mercaptopyruvate  (cytosol)
   Genes: SGL_RS13785

3. Serine O-acetyltransferase, EC 2.3.1.30
   Acetyl-CoA + L-Serine -> O-Acetyl-L-serine + CoA  (cytosol)
   Genes: cysE [SGL_RS10115]

4. Cysteine synthase, EC 2.5.1.47, 2.5.1.65
   O-Acetyl-L-serine + Hydrogen sulfide -> Acetate + L-Cysteine + H+  (cytosol)
   Genes: SGL_RS02310 or cysK [SGL_RS06370]

5. Adenylyl-sulfate kinase, EC 2.7.1.25
   Adenosine 5'-phosphosulfate + ATP C10H12N5O13P3 -> ADP C10H12N5O10P2 + H+ + 3'-Phosphoadenylyl sulfate  (cytosol)
   Genes: cysC [SGL_RS03840]

6. Phosphoadenylyl-sulfate reductase (thioredoxin), EC 1.8.4.8
   3'-Phosphoadenylyl sulfate + Reduced thioredoxin -> 2 H+ + Adenosine 3',5'-bisphosphate + Sulfite + Oxidized thioredoxin  (cytosol)
   Genes: cysH [SGL_RS03060]

7. 3',5'-bisphosphate nucleotidase, EC 3.1.3.7, 3.1.3.97
   H2O + Adenosine 3',5'-bisphosphate -> AMP C10H12N5O7P + Phosphate  (cytosol)
   Genes: SGL_RS16880

Genes: cysH, SGL_RS16880, SGL_RS17040, SGL_RS09430, map, SGL_RS13785, cysE, SGL_RS02310, cysK, cysC